L-proline biosynthesis in Escherichia coli O1:K1 / APEC

Class: Amino-acid biosynthesis

Sub-pathway: L-glutamate 5-semialdehyde from L-glutamate
Step 1 of 2: Glutamate 5-kinase, gene proB (Ecok1_02490), UniProt A1A7V3, EC 2.7.2.11
  L-glutamate + ATP = L-glutamyl 5-phosphate + ADP [RHEA:14877]
  Location: Cytoplasm
  Evidence for the pathway: by sequence model
Step 2 of 2: Gamma-glutamyl phosphate reductase, gene proA (Ecok1_02500), UniProt A1A7V4, EC 1.2.1.41
  L-glutamate 5-semialdehyde + phosphate + NADP(+) = L-glutamyl 5-phosphate + NADPH + H(+) [RHEA:19541]
  Location: Cytoplasm
  Function: Catalyzes the NADPH-dependent reduction of L-glutamate 5-phosphate into L-glutamate 5-semialdehyde and phosphate. The product spontaneously undergoes cyclization to form 1-pyrroline-5-carboxylate.
  Evidence for the pathway: by sequence model
